FHL1 (Homo sapiens): relations recorded in Comparative Toxicogenomics Database
Pathway Commons computed the links between genes from records about chemicals. Many just mean that two genes share a chemical or a treatment in the cited papers.

FHL1 has its expression controlled by ESR1 [PMID 18310284]; ESR2 [PMID 18310284]; NOG [PMID 27188386]; PPARA [PMID 19710929].
FHL1 has its state changed by ABCB1 [PMID 25728017, 28903495]; ALAD [PMID 16341691, 19515364, 20510440, 28903495, 30025905, 30081045]; ALDH2 [PMID 28212632, 28903495]; BACH1 [PMID 28903495, 36096218]; GCLM [PMID 25728017, 28903495]; GSTT1 [PMID 25728017, 28903495]; HECTD4 [PMID 28212632, 28903495]; MT2A [PMID 22005883, 28903495]; MYL2 [PMID 28212632, 28903495]; OGA; SLC11A2 [PMID 25483413, 28903495]; SLC4A7 [PMID 17687451, 28903495]; STIM1 [PMID 24953315, 28903495]; TRPC1 [PMID 24953315, 28903495]; VDR [PMID 19515364, 20692022, 23433214, 28903495].
FHL1 is affected by 17beta-estradiol [PMID 19619570, 21185374]; 2,3,7,8-tetrachlorodibenzodioxine [PMID 15667827, 19619570, 32109520, 33387578]; 2,4,6-tribromophenol [PMID 31675489]; 2,4-dibromophenyl 2,4,6-tribromophenyl ether [PMID 31675489]; 3,3',5,5'-tetrabromobisphenol A [PMID 31675489]; 4,4'-sulfonyldiphenol [PMID 31601247, 34186270]; 5-aza-2'-deoxycytidine [PMID 17630775]; Arsenic Trioxide [PMID 17258074]; Bisphenol B [PMID 34186270]; CGP 52608 [PMID 28238834]; Dasatinib [PMID 20579391]; FR900359 [PMID 37730182]; Manganese [PMID 17175027]; N(alpha)-methyl-L-tryptophan [PMID 31054353]; S-(1,2-dichlorovinyl)-L-cysteine [PMID 35811015]; aflatoxin B1 [PMID 27153756]; all-trans-retinoic acid [PMID 21934132]; aristolochic acid A [PMID 33212167]; atrazine [PMID 22378314]; benzo[a]pyrene [PMID 27901495]; beta-naphthoflavone [PMID 32858204]; bisphenol A [PMID 18180321, 22576693, 25181051, 27685785, 31675489, 34186270 and 1 more]; chloropicrin [PMID 26352163]; coumestrol [PMID 18310284]; crocidolite asbestos [PMID 29279043, 29523930].
FHL1 is affected by decabromodiphenyl ether [PMID 31675489]; dexamethasone [PMID 12782123]; dorsomorphin [PMID 27188386]; doxorubicin [PMID 29385562, 29803840]; entinostat [PMID 27188386]; enzyme inhibitor [PMID 23301498]; folic acid [PMID 17320366]; isoprenaline [PMID 24286936]; ivermectin [PMID 32959892]; lead(0) [PMID 28903495]; lipopolysaccharide [PMID 35811015]; manganese(II) chloride [PMID 17175027]; nickel atom [PMID 12540486, 24768652, 25583101]; oxaliplatin [PMID 17762391]; paracetamol [PMID 23558518, 29067470]; perfluorooctanoic acid [PMID 37738295]; phenylmercury acetate [PMID 26272509, 27188386]; pioglitazone [PMID 30031879]; pirinixic acid [PMID 19710929]; potassium chromate [PMID 22714537]; raloxifene hydrochloride [PMID 21185374]; rotenone [PMID 29331484]; sulforaphane [PMID 31838189]; sunitinib [PMID 31533062]; temozolomide [PMID 31758290].
FHL1 is affected by tert-butyl hydroperoxide [PMID 15336504]; valproic acid [PMID 23179753, 25979313, 27188386, 29154799]; vorinostat [PMID 27188386]; zoledronic acid [PMID 20977926].
FHL1 is in a complex with RORA.